Methacrylic acid copolymer (NF)
KEGG drug D04971
Also called: Kollicoat MAE (TN)

## Efficacy
Pharmaceutic aid (tablet coating)

## Cross-references
PubChem: 47206704
